# PNRC1
Organism: Homo sapiens
Identifier: Q12796
Protein name: Proline-rich nuclear receptor coactivator 1

Regulation collected from pathway and interaction resources:
AR (Androgen receptor) induces transcription of PNRC1 [DoRothEA-A, HTRIdb, RegNetwork, TRED, TRRUST, DoRothEA confidence A; PMID 10894149, 20610535]
EPAS1 (Endothelial PAS domain-containing protein 1) regulates transcription of PNRC1 [PAZAR; PMID 20061373]
ESRRA (Steroid hormone receptor ERR1) induces transcription of PNRC1 [TRRUST, DoRothEA confidence D; PMID 10894149]
FOXP3 (Forkhead box protein P3) regulates transcription of PNRC1 [HTRIdb; PMID 20554955]
NR3C1 (Glucocorticoid receptor) induces transcription of PNRC1 [TRRUST, DoRothEA confidence D; PMID 10894149]
NR5A1 (Steroidogenic factor 1) induces transcription of PNRC1 [TRRUST, DoRothEA confidence D; PMID 10894149]
Transcription factors without a cited paper, each regulates transcription of PNRC1: RARA [ReMap, RegNetwork, TRED, DoRothEA confidence B]
Binding partners, no direction known: AR [CancerCellMap, HPRD, NetPath; PMID 10894149, 10428808]; RORA [HPRD, InnateDB; PMID 15604093]

Intercellular roles and location: intracellular
NetPath pathways: Androgen receptor (AR)